yhiI-rbbA-yhhJ
Escherichia coli K-12 MG1655, RegulonDB 14.5

Location: 3625679-3630602, reverse strand
Promoter sequences: the transcription start is the capital letter

Genes in order:
1. yhiI (b3487): putative membrane fusion protein YhiI
2. rbbA (b3486): ribosome-associated ATPase
3. yhhJ (b3485): ABC transporter family protein YhhJ

Transcription units:
- yhiI, rbbA, yhhJ. Weak evidence.
